Pathway figure: Commentary: Novel Cell Culture Paradigm Prolongs Mouse Corneal Epithelial Cell Proliferative Activity In Vitro and In Vivo
Paper: Commentary: Novel Cell Culture Paradigm Prolongs Mouse Corneal Epithelial Cell Proliferative Activity In Vitro and In Vivo . Xiuna Ji, et al. Front Cell Dev Biol. 2022;10:822728. PMC8894700, F1

Caption: Small-molecular combination as a novel strategy to optimize limbal stem cell (LSC) expansion in culture. GSK3β inhibitors [lithium chloride (LiCl), CHIR-99021], DKK inhibitor (IIIC3), and Wnt mimic (MFH-ND) activate the canonical Wnt pathway to improve LSC expansion. Growth factor (pigment epithelial-derived factor), cytokine (leukemia inhibitory factor), ROCK inhibitor (Y-27632), and BMP signaling inhibitor (LDN-193189) also promote LSC self-renewal through multiple signaling pathways. TGF/β signaling inhibitor (SB431542) and Notch signaling inhibitor (DAPT) prevent epithelial–mesenchymal transition of LSC by inhibiting the corresponding pathways. Histone deacetylase inhibitor (VPA), miRNA agomir/antagomir and nicotinamide adenine dinucleotide (NAD+) precursor [nicotinamide (NAM)] might enhance the efficiency of LSC expansion through the regulation at epigenetic, post-transcriptional, and metabolic levels. ECM, extracellular matrix; EMT, epithelial-mesenchymal transition; miRNA, microRNA.
